Organism: Mus musculus
Source: PhosphoSitePlus regulatory sites

Modified sites with a known effect (5):
- S583 phosphorylation: VLGLSQGsVSEILAR | domain CUT | function: molecular association, regulation | process: transcription, altered | other binding: DNA (disrupted) | PMID 9446557
- S972 phosphorylation: VLGLSQGsVSDMLSR | domain CUT | function: molecular association, regulation | process: transcription, altered | other binding: DNA (disrupted) | PMID 9446557
- S1155 phosphorylation: ILGLTQGsVSDLLAR | domain CUT | function: molecular association, regulation | process: transcription, altered | other binding: DNA (disrupted) | PMID 9446557
- S1170 phosphorylation: PKPWHKLsLKGREPF | domain CUT | process: transcription, inhibited | note: inhibits FIH-1 expression | PMID 17682059
- S1232 phosphorylation: IDYSQGAsPQPQHQL | function: molecular association, regulation | other binding: DNA (disrupted) | PMID 16081423

Protein: Cux1 (cut-like homeobox 1)
Protein type: DNA-binding; Membrane protein, integral; Transcription factor
UniProt: P53564
